Enhancing lycopene biosynthesis protein 2 (elbB, b3209, UniProt P0ABU5)

Organism: Escherichia coli K-12 MG1655
EC: 4.2.1.-
General function: positive regulation of isoprenoid metabolic process
Specific function: May be involved in the early steps of isoprenoid biosynthesis.

Gene Ontology:
Function: isoprenoid biosynthetic process; positive regulation of isoprenoid metabolic process